HLF (HLF transcription factor, PAR bZIP family member)
Homo sapiens, OmniPath curated transcription factor targets

Targets, with the resources that list them (3):
- RUNX1 (RUNX family transcription factor 1): ARACNe-GTEx, CollecTRI, DoRothEA, TRRUST; PMID 11486032
- DBP (D-box binding PAR bZIP transcription factor): ARACNe-GTEx, CollecTRI, DoRothEA, ExTRI, TRRUST; PMID 9571207
- CPAP (centrosome assembly and centriole elongation protein): KEGG
